# 5-CT
Type: synthetic organic

Targets:
- 5-HT1A receptor [HTR1A] (agonist, full agonist; pKi 9.4-10.3; human; PMID 1386736, 9760039, 9550290, 9205951)
- 5-HT1B receptor [HTR1B] (agonist, full agonist; pKi 7.7-8.8; human; PMID 1565658, 8863519)
- 5-HT1B receptor [Htr1b] (agonist, full agonist; pKi 8.1; mouse; PMID 1557407)
- 5-HT1D receptor [HTR1D] (agonist, full agonist; pKi 8.6-9.2; human; PMID 1565658, 8967979, 1652050)
- 5-ht1e receptor [HTR1E] (agonist, full agonist; pKi 5.1-5.5; human; PMID 8863519, 1608964, 8380639, 14744596)
- 5-HT1F receptor [Htr1f] (agonist, full agonist; pIC50 5.6; rat; PMID 8384716)
- 5-HT1F receptor [HTR1F] (agonist, full agonist; pKi 6.1; human; PMID 8380639, 9225282)
- 5-HT2A receptor [HTR2A] (agonist, full agonist; pKi 6.5; human; PMID 15322733)
- 5-HT2B receptor [HTR2B] (agonist, full agonist; pKi 6.7-6.9; human; PMID 15322733, 8078486)
- 5-HT2B receptor [Htr2b] (agonist, full agonist; pKi 6.8; rat; PMID 8078486, 8450835)
- 5-HT2C receptor [HTR2C] (agonist, full agonist; pKi 5.2-6.7; human; PMID 15322733, 10611640)
- 5-HT5A receptor [Htr5a] (agonist, full agonist; pKi 7.9; rat; PMID 7682702)
- 5-HT5A receptor [Htr5a] (agonist, full agonist; pKi 7.3-7.8; mouse; PMID 8450829, 11343685, 8549774)
- 5-HT5A receptor [HTR5A] (agonist, full agonist; pKi 7.6-7.7; human; PMID 7988681, 11343685)
- 5-HT6 receptor [Htr6] (agonist, full agonist; pKi 5.5-6.7; rat; PMID 7680751, 9225298, 9798944)
- 5-HT6 receptor [HTR6] (agonist, full agonist; pKi 6.1; human; PMID 8522988)
- 5-HT7 receptor [HTR7] (agonist, full agonist; pKi 9.0-10.0; human; PMID 11414657, 9298538, 8226867, 9720804)
- 5-HT7 receptor [Htr7] (agonist, full agonist; pKi 9.0; mouse; PMID 8394987)
- 5-HT7 receptor [Htr7] (agonist, full agonist; pKi 9.5-9.9; rat; PMID 8394362, 8397408)